brefeldin A biosynthetic gene cluster (FunBGCs FBGC00319)

Organism: Penicillium brefeldianum ATCC 58665
Core enzymes: HR-PKS

Genes, in cluster order
- bref-TH (AIA58903.1; 308 aa, -): thiohydrolase Bref-TH
- orf3 (AIA58895.1; 513 aa, +): cytochrome P450 monooxygenase Orf3
- orf4 (AIA58896.1; 508 aa, +): cytochrome P450 monooxygenase Orf4
- orf5 (AIA58897.1; 540 aa, +): cytochrome P450 monooxygenase Orf5
- orf6 (AIA58898.1; 502 aa, -): cytochrome P450 monooxygenase Orf6
- bref-PKS (AIA58899.1; 2373 aa, +): polyketide synthase Bref-PKS

References: PMID 24845309, doi:10.1021/cb500284t